Caption: Notes: 5 target genes responsible for enrichment of carotenoids in juice sac tissues of fruits are selected from the past QTL and eQTL analyses [, ].
Paper: Allelic composition of carotenoid metabolic genes in 13 founders influences carotenoid composition in juice sac tissues of fruits among Japanese citrus breeding population. Hiroshi Fujii, et al. PLoS One. 2021;16(2):e0246468. PMC7861536, F1
Pathway figure: Allelic composition of carotenoid metabolic genes in 13 founders influences carotenoid composition in juice sac tissues of fruits among Japanese citrus breeding population
